# AARS2
Organism: Homo sapiens
Identifier: Q5JTZ9
Protein name: Alanine--tRNA ligase, mitochondrial

Regulation collected from pathway and interaction resources:
Signalling regulators without a cited paper, each acts on AARS2: CDK2 [PhosphoSite, iPTMnet]
ATF4 (Cyclic AMP-dependent transcription factor ATF-4) induces transcription of AARS2 [SIGNOR; PMID 33384352]
Phosphorylation at Thr673 by CDK2 [PhosphoSite]

Intercellular roles and location: intracellular